MNXR121429: reaction in the MetaNetX namespace

Reaction: (10bS,4aR)-oxomaritidine (MNXM163936) + a reduced two electron carrier (MNXM36) = Elwesine (MNXM167681) + Acceptor (MNXM8975)
Not balanced or not checked.
Compounds:
- (10bS,4aR)-oxomaritidine (MNXM163936; chebi:146209), C16H20NO3, charge 1, SMILES COC1=C(O)C=C2C[NH+]3CC[C@]4(CCC(=O)C[C@@H]34)C2=C1
- a reduced two electron carrier (MNXM36; metacycM:Donor-H2), H4*, charge 0, SMILES [H][*]([H])([H])[H]
- Elwesine (MNXM167681; keggC:C21637), C16H21NO3, charge 0, SMILES COC1=CC2=C(C=C1O)CN1CC[C@]23CC[C@H](O)C[C@@H]13
- Acceptor (MNXM8975; keggC:C00028)
EC numbers: 1.1

The same reaction in each source database:
- MetaCyc RXN-18132: elwesine + an oxidized electron carrier <= (10bS,4aR)-oxomaritinamine + a reduced two electron carrier
- ModelSEED rxn48183: Acceptor + elwesine = Donor-H2 + (10bS,4aR)-oxomaritinamine
